Caption: IL‐6 promotes cancer cachexia‐associated apathy via the neuro‐immune axis. Under physiological conditions, a low concentration of IL‐6 crosses the BBB and binds to IL‐6R in the ArP. A tightly regulated neural circuit comprising the NAc, VTA, SNpr, and PBN DA release to maintain normal feeding behavior and metabolic homeostasis. In the cachectic state, cancer‐induced elevation of IL‐6 disrupts this circuitry. Excessive IL‐6 over‐activates the ArP, suppressing DA release from the VTA to the NAc. This dysregulation contributes to hypophagia and apathy. Notably, therapeutic interventions including IL‐6 blockade, IL‐6R KD, DA receptor agonists, and VTA‐NAc pathway stimulation have demonstrated efficacy in reversing these symptoms, suggesting the promising translational strategies for cachexia management (created with bioRender.com). Abbreviations: IL‐6, Interleukin‐6; IL‐6R, Interleukin‐6 receptor; ArP, area postrema; BBB, blood‐brain barrier; DA, dopamine; NAc, nucleus accumbens; PBN, parabrachial nucleus; SNpr, substantia nigra pars reticulata; VTA, ventral tegmental area; KD, knockdown
Paper: Neuroinflammation drives apathy in cancer cachexia. Bingjun Ha, et al. Cancer Commun (Lond). 2025 Oct;45(10). PMC12531409, F1
Pathway figure: IL‐6 promotes cancer cachexia‐associated apathy via the neuro‐immune axis
